(25R)-3beta,26-dihydroxycholest-5-en-7-one (cpd41557) in ModelSEED biochemistry

formula C27H44O3, charge 0; SMILES C[C@@H](CO)CCC[C@@H](C)[C@H]1CC[C@H]2[C@@H]3C(=O)C=C4C[C@@H](O)CC[C@]4(C)[C@H]3CC[C@]12C; InChIKey LFNAJBFFWWMSEW-HNFKANRHSA-N

Synonyms: (25R)-7-ketocholest-5-en-3beta,27-diol; (25R)-7-oxocholest-5-en-3beta,27-diol; (3beta,25R)-3,26-dihydroxycholest-5-en-7-one

ChEBI 87653

Formed in:
- O2 + 2 H+ + 2 Reduced adrenodoxin + 3beta-hydroxycholest-5-en-7-one <=> H2O + 2 Oxidized adrenodoxin + (25R)-3beta,26-dihydroxycholest-5-en-7-one (rxn52450)
Consumed in:
- O2 + 2 H+ + 2 Reduced adrenodoxin + (25R)-3beta,26-dihydroxycholest-5-en-7-one <=> 2 H2O + 2 Oxidized adrenodoxin + (25R)-3beta-hydroxycholest-5-en-7-one-26-al (rxn52457)